MNXR198787: 8-amino-8-demethylriboflavin N,N-dimethyltransferase

Reaction: 2 S-adenosyl-L-homocysteine (MNXM1102167) + roseoflavin (MNXM12900) + 2 H(+) (MNXM1) = 2 S-adenosyl-L-methionine (MNXM1363767) + 8-amino-8-demethylriboflavin (MNXM1364347)
Mass and charge balanced.
Compounds:
- S-adenosyl-L-homocysteine (MNXM1102167; chebi:57856), C14H20N6O5S, charge 0, SMILES NC1=NC=NC2=C1N=CN2[C@@H]1O[C@H](CSCC[C@H]([NH3+])C(=O)[O-])[C@@H](O)[C@H]1O
- roseoflavin (MNXM12900; chebi:136521), C18H22N5O6, charge -1, SMILES CC1=CC2=C(C=C1N(C)C)N(C[C@H](O)[C@H](O)[C@H](O)CO)C1=NC(=O)[N-]C(=O)C1=N2
- H(+) (MNXM1; mnx:PROTON), H, charge 1, SMILES [H+]
- S-adenosyl-L-methionine (MNXM1363767; chebi:59789), C15H23N6O5S, charge 1, SMILES C[S+](CC[C@H]([NH3+])C(=O)[O-])C[C@H]1O[C@@H](N2C=NC3=C2N=CN=C3N)[C@H](O)[C@@H]1O
- 8-amino-8-demethylriboflavin (MNXM1364347; chebi:136518), C16H18N5O6, charge -1, SMILES CC1=CC2=C(C=C1N)N(C[C@H](O)[C@H](O)[C@H](O)CO)C1=NC(=O)[N-]C(=O)C1=N2
EC numbers: 2.1.1.343 (8-amino-8-demethylriboflavin N,N-dimethyltransferase)

The same reaction in each source database:
- MetaCyc RXN-18564: 2 S-adenosyl-L-methionine + 8-amino-8-demethylriboflavin => 2 S-adenosyl-L-homocysteine + roseoflavin + 2 H+
- Rhea 51944: 8-amino-8-demethylriboflavin + 2 S-adenosyl-L-methionine = roseoflavin + 2 S-adenosyl-L-homocysteine + 2 H(+)
